7-cyano-7-deazaguanine biosynthesis in Burkholderia multivorans (strain ATCC 17616 / 249)

Class: Purine metabolism

Member: 7-cyano-7-deazaguanine synthase, gene queC (Bmul_3116), UniProt A9AC62, EC 6.3.4.20
  7-carboxy-7-carbaguanine + NH4(+) + 2 ATP => 7-cyano-7-carbaguanine + 2 AMP + 2 diphosphate + 2 H(+) [RHEA:27982]
  7-carboxy-7-carbaguanine + ATP + H(+) => 7-carboxyadenylyl-7-carbaguanine + diphosphate [RHEA:85175]
  7-carboxyadenylyl-7-carbaguanine + NH4(+) => 7-amido-7-carbaguanine + AMP + 2 H(+) [RHEA:85179]
  7-amido-7-carbaguanine + ATP => 7-iminomethyladenylyl-7-carbaguanine + diphosphate [RHEA:85183]
  7-iminomethyladenylyl-7-carbaguanine => 7-cyano-7-carbaguanine + AMP + H(+) [RHEA:85187]
  Cofactors: Zn(2+)
  Function: Catalyzes the ATP-dependent conversion of 7-carboxy-7-deazaguanine (CDG) to 7-cyano-7-deazaguanine (preQ(0)).
  Evidence for the pathway: by sequence model
Member: 7-carboxy-7-deazaguanine synthase, gene queE (Bmul_3115), UniProt A0A0H3KB22, EC 4.3.99.3
  6-carboxy-5,6,7,8-tetrahydropterin + H(+) = 7-carboxy-7-carbaguanine + NH4(+) [RHEA:27974] PMID:24362703
  Cofactors: [4Fe-4S] cluster, S-adenosyl-L-methionine, Mg(2+)
  Function: Catalyzes the complex heterocyclic radical-mediated conversion of 6-carboxy-5,6,7,8-tetrahydropterin (CPH4) to 7-carboxy-7-deazaguanine (CDG), a step common to the biosynthetic pathways of all 7-deazapurine-containing compounds.
  Evidence for the pathway: curator inference (PMID:24362703)
